Organism: Mus musculus

Ligands in cell-cell communication lists:
Mif (Macrophage migration inhibitory factor): listed by LIANA mouse consensus

Receptor: Cd44+Cd74